Usp17lc (MGI:MGI:107698)
GO-CAM causal activity model. Organism: Mus musculus.

Annotated activities:
- Usp17lc has cysteine-type deubiquitinase activity [direct assay: PMID 8995226]
- Usp17lc acts causally upstream of or within protein deubiquitination [direct assay: PMID 8995226]